Pathway: S-adenosylmethioninamine biosynthesis
Organism: Saccharolobus islandicus (strain Y.N.15.51 / Yellowstone #2) (Sulfolobus islandicus)

Class: Amine and polyamine biosynthesis

Sub-pathway: S-adenosylmethioninamine from S-adenosyl-L-methionine
Step 1 of 1: S-adenosylmethionine decarboxylase proenzyme, gene speH (YN1551_1286), UniProt C3NGX1, EC 4.1.1.50
  S-adenosyl-L-methionine + H(+) = S-adenosyl 3-(methylsulfanyl)propylamine + CO2 [RHEA:15981]
  Cofactors: pyruvate
  Function: Catalyzes the decarboxylation of S-adenosylmethionine to S-adenosylmethioninamine (dcAdoMet), the propylamine donor required for the synthesis of the polyamines spermine and spermidine from the diamine putrescine.
  Evidence for the pathway: by sequence model
